Schematic summary of IL-17A/TGF-Beta-mediated regulation of miR-501-5p and EMT in colorectal cancer
Immune-driven induction of miR-501-5p by IL-17A enhances colorectal cancer progression. Yi Zhang, et al. Transl Cancer Res. 2026 May 27;15(5). PMC13265213, F8

Schematic summary of IL-17A/TGF-β-mediated regulation of miR-501-5p and EMT in colorectal cancer. CM derived from PHA-stimulated PBMCs activates CRC cells through IL-17 signaling pathway. Both IL-17 and TGF-β upregulate miR-501-5p expression and enhance EMT marker expression (e.g., vimentin), thereby promoting migratory potential. Elevated miR-501-5p levels are associated with poorer overall survival in stage IV COAD patients, suggesting a potential mechanistic link between immune stimulation, EMT induction, and adverse clinical outcomes. CM, conditioned media; COAD, colon adenocarcinoma; CRC, colorectal cancer; EMT, epithelial-mesenchymal transition; IL-17A, interleukin-17A; PBMC, peripheral blood mononuclear cell; PHA, phytohemagglutinin; TGF-β, transforming growth factor-beta
